Kinetic measurements of one enzymatic reaction
Homo sapiens: NAD+ kinase (EC 2.7.1.23), NADK2 (Q4G0N4). Source: Identification and characterization of a human mitochondrial NAD kinase (PMID 23212377).
  forward direction; rate law Michaelis-Menten; recombinant; pH 8, 37 °C; concentration(Tetrapolyphosphate) 0 to 0.005 M, Km(Tetrapolyphosphate) 0.0012 ± 0.0001 M, Vmax 1.583e-06 ± 6.667e-08 mol s^-1 g^-1, concentration(NAD+) 0.005 M
Micrococcus luteus: NAD+ kinase (EC 2.7.1.23), Q8VUL9. Source: Molecular conversion of NAD kinase to NADH kinase through single amino acid residue substitution (PMID 15855156).
  forward direction; rate law Michaelis-Menten; recombinant; pH 7, 37 °C; concentration(NAD+) 0.005 M, concentration(unknown compound) 0.004 mg/ml, Km(Tetrapolyphosphate) 0.00033 ± 1e-05 M, Vmax 0.0001487 ± 5.883e-06 mol s^-1 g^-1
  forward direction; rate law Michaelis-Menten; recombinant; pH 7, 37 °C; Km(NAD+) 0.00026 ± 1.3e-05 M, Vmax 0.0001438 ± 4.7e-06 mol s^-1 g^-1, concentration(unknown compound) 0.004 mg/ml, concentration(Tetrapolyphosphate) 0.005 M
  forward direction; concentration(NAD+) 0.005 M, Vmax 3.9e-05 ± 1.65e-06 mol s^-1 g^-1, concentration(Enzyme) 0.03 mg/ml, Km(Tetrapolyphosphate) 0.00021 ± 4e-06 M
  forward direction; concentration(Tetrapolyphosphate) 0.005 M, concentration(Enzyme) 0.03 mg/ml, Vmax 2.333e-05 ± 1.117e-06 mol s^-1 g^-1, Km(NAD+) 0.00186 ± 4.3e-05 M

Reaction: NAD+ + Tetrapolyphosphate <-> NADP+ + Triphosphate (SABIO-RK)